talazoparib
Type: synthetic organic, approved drug

Targets:
poly(ADP-ribose) polymerase 1 [PARP1] (inhibitor, inhibition; human; PMID 25195882)
poly(ADP-ribose) polymerase 2 [PARP2] (inhibitor, inhibition; human; PMID 25195882)